Regulon: FlpA regulon
Species: Pediococcus pentosaceus ATCC 25745
Database: RegPrecise 3
Biological process: Heavy metal resistance
Effector: Oxygen
Regulator family: CRP
Regulator locus tag: PEPE_0408
Regulog: FlpA - Lactobacillaceae
Regulator type: Transcription factor
Regulation mode: activator (repressor)
Size: 4 genes in 2 operons
Method: comparative genomics reconstruction; positions are relative to the first gene's start codon

Regulated operons:
Operon flpA
  Site: AAATTGACGTAGGTCAATTT at -74 (score 5.7)
  flpA (PEPE_0408): Heavy metal resistance transcriptional regulator FlpA, Crp family
Operon copZ-dps-cadA
  Site: AAATTGACCTACGTCAATTT at -75 (score 5.7)
  copZ (PEPE_0409): Copper chaperone
  dps (PEPE_0410): Non-specific DNA-binding protein Dps / Iron-binding ferritin-like antioxidant protein / Ferroxidase (EC 1.16.3.1)
  cadA (PEPE_0411): Lead, cadmium, zinc and mercury transporting ATPase (EC:3.6.3.-)
